Complex: L-lactate dehydrogenase C complex
Organism: Homo sapiens
Complex Portal accession: CPX-6602
Also called: LHD-C4 complex; LHD-X complex; Lactate dehydrogenase complex, testis-type
Assembly: Homotetramer

Catalyzes the NAD(H)-dependent interconversion of lactate and pyruvate. Mainly expressed in testes where it is possibly involved in sperm mobility and preferentially converts pyruvate to lactate.

Gene Ontology: L-lactate dehydrogenase activity (GO:0004459); lactate metabolic process (GO:0006089); oxidoreductase complex (GO:1990204)

Components:
LDHC (L-lactate dehydrogenase C chain, UniProt P07864), 4 copies

EC: 1.1.1.27
Rhea reactions: RHEA:23444
Reactome: R-HSA-6807528
Evidence: biological system reconstruction evidence based on inference from background scientific knowledge used in manual assertion (ECO:0005547)
References: PMID 33565176, PMID 33505966, PMID 31146503